UMP biosynthesis via de novo pathway in Hydrogenovibrio crunogenus (strain DSM 25203 / XCL-2) (Thiomicrospira crunogena)

Class: Pyrimidine metabolism

Sub-pathway: (S)-dihydroorotate from bicarbonate
Step 2 of 3: Aspartate carbamoyltransferase catalytic subunit, gene pyrB (Tcr_1829), UniProt Q31EK2, EC 2.1.3.2
  carbamoyl phosphate + L-aspartate = N-carbamoyl-L-aspartate + phosphate + H(+) [RHEA:20013]
  Function: Catalyzes the condensation of carbamoyl phosphate and aspartate to form carbamoyl aspartate and inorganic phosphate, the committed step in the de novo pyrimidine nucleotide biosynthesis pathway.
  Evidence for the pathway: by sequence model

Sub-pathway: UMP from orotate
Step 2 of 2: Orotidine 5'-phosphate decarboxylase, gene pyrF (Tcr_1201), UniProt Q31GC7, EC 4.1.1.23
  orotidine 5'-phosphate + H(+) = UMP + CO2 [RHEA:11596]
  Evidence for the pathway: by sequence model
